Compound: UDP-3-O-[(3R)-3-hydroxyacyl]-N-acetyl-alpha-D-glucosamine
KEGG compound C22418

[Properties]
- Formula: C20H30N3O19P2R

[Reactions]
- (3R)-3-Hydroxyacyl-[acyl-carrier protein] + UDP-N-acetyl-alpha-D-glucosamine <=> Acyl-carrier protein + UDP-3-O-[(3R)-3-hydroxyacyl]-N-acetyl-alpha-D-glucosamine (R12920, EC 2.3.1.129)
- UDP-3-O-[(3R)-3-hydroxyacyl]-N-acetyl-alpha-D-glucosamine + H2O <=> UDP-3-O-[(3R)-3-hydroxyacyl]-alpha-D-glucosamine + Acetate (R12926, EC 3.5.1.108)

[Classification]
- Lipids > SL  Saccharolipids > SL01 Acylaminosugars > SL0102 Diacylaminosugars

[Comment]
- Generic compound in reaction hierarchy

[Cross-references]
- PubChem: 497619777
